Text mining of the figure suggests these Homo sapiens genes: CTNNB1, CDK20, AR

Caption: The regulation and function of androgen receptor signaling pathway. On one hand, ligand-activated androgen receptor (AR) can increase cell cycle-related kinase (CCRK) expression through directly binding to androgen-responsive element (ARE) of the CCRK promoter region and stimulate its transcription and expression. Ectopic expression of CCRK in immortalized human liver cells activated β-catenin/T cell factor (TCF) signaling to stimulate cell cycle progression and to induce AR expression. On the other hand, ligand-stimulated AR can increase miR-216a transcription by directly binding to the ARE site within the promoter region of pri-miR-216a, which can lead to the elevation of the miR-216a level and the subsequent suppression of its target genes including some tumor suppressors. Finally, the early stage of hepatocarcinogenesis, including increased cell proliferation and enhanced migration and invasive activities of hepatocytes, is partly initiated.
Paper: Molecular mechanisms of gender disparity in hepatitis B virus-associated hepatocellular carcinoma. Wei-Cheng Liu, et al. World J Gastroenterol. 2014 May 28;20(20):6252-6261. PMC4033463, Figure 2
Pathway figure: The regulation and function of androgen receptor signaling pathway
